MNXR123432: RXN1A0-6305.c

Reaction: 9-hydroxy-3,5,7,11,13,15-hexaoxohexadecanoyl-[PKS-acp] = a (3'-hydroxy-2'-(3''-oxobutanoyl)phenyl)-3,5-dioxohexanethioate-[PKS-acp] + 2 H2O
Mass and charge balanced.
Compounds:
- 9-hydroxy-3,5,7,11,13,15-hexaoxohexadecanoyl-[PKS-acp] (MNXM10571; metacycM:Actinorhodin-Intermediate-2), C30H43N3O16PS*2, charge -1, SMILES [*]N[C@@H](COP(=O)([O-])OCC(C)(C)[C@@H](O)C(=O)NCCC(=O)NCCSC(=O)CC(=O)CC(=O)CC(=O)CC(O)CC(=O)CC(=O)CC(C)=O)C([*])=O
- a (3'-hydroxy-2'-(3''-oxobutanoyl)phenyl)-3,5-dioxohexanethioate-[PKS-acp] (MNXM10572; metacycM:Actinorhodin-Intermediate-3), C30H39N3O14PS*2, charge -1, SMILES [*]N[C@@H](COP(=O)([O-])OCC(C)(C)[C@@H](O)C(=O)NCCC(=O)NCCSC(=O)CC(=O)CC(=O)CC1=C(C(=O)CC(C)=O)C(O)=CC=C1)C([*])=O
- H2O (WATER; mnx:WATER), H2O, charge 0, SMILES [H]O[H]
EC numbers: 4.2.1; 4.2.1.-

The same reaction in each source database:
- MetaCyc RXN1A0-6305: 9-hydroxy-3,5,7,11,13,15-hexaoxohexadecanoyl-[PKS-acp] => a (3'-hydroxy-2'-(3''-oxobutanoyl)phenyl)-3,5-dioxohexanethioate-[PKS-acp] + 2 H2O
- ModelSEED rxn26492 (RXN1A0-6305.c): Actinorhodin-Intermediate-2 = 2 H2O + Actinorhodin-Intermediate-3
